Reaction: N-(octadecanoyl)-sphing-4-enine (MNXM1092733) + phosphocholine (MNXM229) = N-(octadecanoyl)-sphing-4-enine-1-phosphocholine (MNXM1094129) + H2O (WATER)
Not balanced or not checked.

The same reaction in each source database:
- BiGG: H+ + Choline phosphate C5H13NO4P + N-(octadecanoyl)-sphing-4-enine = H2O H2O + N-(octadecanoyl)-sphing-4-enine-1-phosphocholine

Names: Sphingomyelin phosphodiesterase 3,neutral membrane(neutral sphingomyelinaseII)

Source identifiers: BiGG SMPD3pfg_18_1_18_0
MetaNetX MNXR162688
